Organism: Homo sapiens

Regulation collected from pathway and interaction resources:
- FOXP3 (Forkhead box protein P3) regulates transcription of [this gene product] [HTRIdb; PMID 20554955]
- STAT6 (Signal transducer and activator of transcription 6) regulates transcription of [this gene product] [PAZAR; PMID 21828071]
- Binding partners, no direction known: DNMT3L [HPRD, HuRI, IntAct, SPIKE; PMID 16189514, 25416956, 32296183]

Intercellular roles and location: intracellular

Target: RSL24D1
Identifier: Q9UHA3
Protein name: Probable ribosome biogenesis protein RLP24